Cysteine is a core player in the cellular metabolism
Cysteine as a Carbon Source, a Hot Spot in Cancer Cells Survival. Jacinta Serpa. Front Oncol. 2020;10:947. PMC7344258, F1

Cysteine is a core player in the cellular metabolism. (A) Cysteine is imported as cystine or as cysteine. Cysteine plays a pivotal role in cancer: it is incorporated in glutathione, a reactive oxygen species (ROS) scavenger; upon degradation in cytosol or in mitochondria, it supplies carbon and energy metabolism through FA and AA syntheses, tricarboxylic acid (TCA) cycle, one carbon metabolism and the production of ATP through the ETC, and it contributes for sulfur and energy production as a generator of hydrogen sulfide (H2S), a donor of electrons (e−) to ETC. (B) The one carbon metabolism is composed by the folate cycle and the methionine cycle. Serine, needed to start the folate cycle, can be glucose (serine synthesis pathway—SSP) or glutamine-originated. Serine originates glycine, which reacts with folic acid-derived tetrahydrofolate (THF), originating 5, 10-methylenetetrahydrofolate (5, 10-MTHF), which is converted into 5-methyltetrahydrofolate (5-MTHF) or 10-methyltetrahydrofolate (10-MTHF). 5-FTHF reacts with vitamin B12 (Vit B12) and homocysteine (hCysteine), forming THF and methionine. 10-FTHF is incorporated in the synthesis of purines, essential for nucleotides synthesis. In the methionine cycle, methionine is converted sequentially into S-adenosylmethionine (SAM), and to S-adenosylhomocysteine (SAH). The consequent release of a methyl group (CH3) will supply the methylation of DNA, DNA and histones. SAH is converted into hCysteine keeping on the methionine cycle, or it is deviated to the pyrimidines synthesis and consequently to nucleotides synthesis. Cysteine is de novo synthesized in the transsulfuration pathway (TSP), linking cysteine to the methionine cycle. The hCysteine, is converted into cystathionine through the condensation with serine. Cystathionine is hydrolyzed to cysteine and other organic compounds (e.g., α-ketoglutarate or propionate). Cysteine can be degraded and originate (directly or not) pyruvate, α-glutarate, α-ketobutyrate, serine, propionyl-CoA, succinate, and acetyl-CoA to supply the tricarboxylic acid (TCA) cycle, amino acids synthesis or the fatty acids synthesis. (C) Glycolysis is the degradation of a glucose molecule into 2 pyruvate molecules, through a sequence of reactions, having three irreversible steps catalyzed by hexokinase (HK), phosphofructokinase (PFK), and pyruvate kinase (PK). Gluconeogenesis is almost a reversion of glycolysis and cysteine-derived pyruvate is converted in glucose. The reversible steps are common to glycolysis and gluconeogenesis and are catalyzed by enolase, phosphoglycerate mutase (PGAM), phosphoglycerate kinase (PGK), Glyceraldehyde 3-phosphate dehydrogenase (GAPDH), aldolase, and Glucose-6-phosphate isomerase (GPI). The three irreversible steps of glycolysis impose gluconeogenesis to use four other enzymes: PC, pyruvate carboxylase; PKC, phosphoenolpyruvate carboxykinase; FBP, fructose 1,6-bisphosphatase; and G6PC, glucose 6-phosphatase. Gluconeogenesis is regulated by Nrf2, Kras, Pi3K, Wnt, and HIF1. Besides being an intermediate of glycolysis and gluconeogenesis glucose 6-phosphate is the substrate of phosphate pentose pathway (PPP), which has two biochemical branches (an oxidative and a non-oxidative branch) of reversible reactions. The non-oxidative branch of PPP uses glucose-6-phosphate to generate ribulose5-phosphate for AA and nucleotides synthesis. While the oxidative branch of PPP generates NADPH, involving the action of glutathione (GSH) reductase and the interplay with reductive biosynthesis, namely FA synthesis. PPP is regulated by Nrf2, Pi3K, Wnt, NFkB, and Myc.

Candidate Homo sapiens genes, from OCR of the figure and alias matching: VIT, CBS, CAT, MYC, G6PD, GPI, GAPDH, KRAS, PC
